MNXR120314: bacterioruberin hydro-lyase (bisanhydrobacterioruberin-forming)

Reaction: bisanhydrobacterioruberin + 2 H2O = bacterioruberin
Mass and charge balanced.
Compounds:
- bisanhydrobacterioruberin (MNXM147440; chebi:87121), C50H72O2, charge 0, SMILES CC(C)=CC[C@@H](/C=C/C(C)=C/C=C/C(C)=C/C=C/C(C)=C/C=C/C=C(C)/C=C/C=C(C)/C=C/C=C(C)/C=C/[C@H](CC=C(C)C)C(C)(C)O)C(C)(C)O
- H2O (WATER; mnx:WATER), H2O, charge 0, SMILES [H]O[H]
- bacterioruberin (MNXM148097; chebi:49388), C50H76O4, charge 0, SMILES CC(/C=C/C=C(C)/C=C/C=C(C)/C=C/[C@H](CCC(C)(C)O)C(C)(C)O)=C\C=C\C=C(C)\C=C\C=C(C)\C=C\C=C(C)\C=C\[C@H](CCC(C)(C)O)C(C)(C)O
EC numbers: 4.2.1.161 (bisanhydrobacterioruberin hydratase)

The same reaction in each source database:
- KEGG R12710 (bacterioruberin hydro-lyase (bisanhydrobacterioruberin-forming)): Bacterioruberin <=> Bisanhydrobacterioruberin + 2 H2O
- MetaCyc RXN-16711: bacterioruberin <= bisanhydrobacterioruberin + 2 H2O
- Rhea 38375: bacterioruberin = bisanhydrobacterioruberin + 2 H2O
- ModelSEED rxn47509: (2S,2'S)-2,2'-bis(3-hydroxy-3-methylbutyl)-3,4,3',4'-tetradehydro-1,2,1',2'-tetrahydro-y,y-carotene-1,1'-diol = 2 H2O + 2,2'-bis-(3-methylbut-2-enyl)-3,4,3',4'-tetradehydro-1,2,1',2'-tetrahydro-psi,psi-carotene-1,1-diol
